Organism: Arabidopsis thaliana
EC: 2.5.1.85

Reactions catalysed:
Geranylgeranyl-PP + 5 Isopentenyl pyrophosphate => Solanesyl pyrophosphate + 5 Pyrophosphate

Function:
Involved in providing solanesyl diphosphate for plastoquinone-9 (PQ-9) formation in plastids (PubMed:15784989, PubMed:23913686) (Probable). Catalyzes the elongation of the prenyl side chain of PQ-9 in plastids (PubMed:23913686). Contributes to the biosynthesis of plastochromanol-8 (PC-8) in plastids (PubMed:23913686). Does not contribute to the synthesis of tocopherol or ubiquinone (PubMed:23913686). PQ-9 and PC-8 are lipophylic antioxidant that act as protectant against photooxidative stress under high light stress conditions (PubMed:23913686). Prefers geranylgeranyl diphosphate to farnesyl diphosphate as substrate (PubMed:15784989). No activity with geranyl diphosphate or dimethylallyl diphosphate as substrate (PubMed:15784989).

Enzyme or complex: All-trans-nonaprenyl diphosphate synthase [geranylgeranyl-diphosphate specific] (Solanesyl diphosphate synthase 2, chloroplastic, SPS2, UniProt Q76FS5)